Pathway figure: Molecular insights into the pathophysiology of doxorubicin-induced cardiotoxicity: a graphical representation
Paper: Molecular insights into the pathophysiology of doxorubicin-induced cardiotoxicity: a graphical representation. Nonhlakanipho F. Sangweni, et al. Arch Toxicol. 2022;96(6):1541-1550. PMC9095530, F2
Candidate Homo sapiens genes, from OCR of the figure and alias matching: TNF, TRADD, FADD, RIPK3, MLKL, C2, STAT3

Caption: Doxorubicin-induced inflammatory response and resultant. The binding of tumor necrosis factor alpha (TNF-α) to TNFR1 facilitates the assembly of cytoplasmic complex II, consisting of the receptor-interacting protein-1 (RIPK1), caspase-8 (Casp-8) and complex Fas-associated via death domain (FADD). This complex triggers the autophosphorylation and oligomerization of receptor-interacting serine/threonine protein kinases 1/3 (RIPK1 and RIPK3) and the simultaneous inhibition of Casp-8, which initiates necroptosis via the phosphorylation of mixed lineage kinase domain-like protein (MLKL). Additionally, Dox impairs nuclear factor kappa beta (NF-κβ) activity via the overexpression of interleukin 1 beta (IL-1β) and IL-6, and by disrupting the IkappaB (IκB)-kinase (IKK) complex, which is composed of the kinases IKKα and IKKβ and the adaptor protein NEMO (NF-κB essential modulator). Dox inhibition of the Janus kinase (JAK)-signal transducer and activator of transcription (STAT3) pathway impedes the transcription of anti-apoptotic genes and thus, worsens the cardiac outcome
